Type: protein
Organism: Homo sapiens

Targets:
- [this protein] down-regulates Immortality (phenotype) (indirect). PMID 26428317
- [this protein] up-regulates MAP3K5 by binding. PMID 9743501
- [this protein] up-regulates MDM2 by binding. PMID 23405218
- [this protein] up-regulates TGFBR2 by binding. PMID 11483955
- [this protein] down-regulates the activity of AIRE by binding. PMID 20185822
- [this protein] down-regulates FAS by binding. PMID 9215629

Regulator: DAXX
Identifier: Q9UER7
Protein name: Death domain-associated protein 6